Complement C2-A (Complement C2, C2, UniProt P06681)

Organism: Homo sapiens
EC: 3.4.21.43

Function
Component C2 which is part of the classical pathway of the complement system is cleaved by activated factor C1 into two fragments: C2b and C2a. C2a, a serine protease, then combines with complement factor C4b to generate the C3 or C5 convertase.

Reactions it takes part in
Complement C2 with Mg++ => Complement C2-A + Complement C2-B
Complement C2-A + Complement C4-B => C3C5 convertase (2)